Organism: Homo sapiens
Source: DEPOD

Protein substrates and sites (7):
- MAP4K1 (mitogen-activated protein kinase kinase kinase kinase 1): (in vivo); PMID 15364934
- RELA (RELA proto-oncogene, NF-kB subunit): Thr-435 QAGEGtLSEAL (in vivo); PMID 15073167
- CCAR2 (cell cycle and apoptosis regulator 2): Thr-454 EAAPPtQEAQG (in vitro); PMID 26194823
- HDAC3 (histone deacetylase 3): Ser-424 DNDKEsDVEI- (in vivo); PMID 15805470
- NDEL1 (nudE neurodevelopment protein 1 like 1): Thr-219 LSLPAtPVGKG (in vitro and in vivo); PMID 18347064
- RPA2 (replication protein A2): (in vitro and in vivo); PMID 20154705
- H2AX (H2A.X variant histone): Ser-140 KATQAsQEY-- (in vitro and in vivo); PMID 18758438, 18614045

Phosphatase: PPP4C (protein phosphatase 4 catalytic subunit)
